# IL4-IL4R complex

Organism: Homo sapiens

## Subunits
Interleukin-4 (IL4, UniProt P05112)
Interleukin-4 receptor subunit alpha (IL4R, UniProt P24394). Receptor for both interleukin 4 and interleukin 13. Couples to the JAK1/2/3-STAT6 pathway. The IL4 response is involved in promoting Th2 differentiation. The IL4/IL13 responses are involved in regulating IgE production and, chemokine and mucus production at sites of allergic inflammation. In certain cell types, can signal through activation of insulin receptor substrates, IRS1/IRS2.